Organism: Homo sapiens
Source: DisGeNet, disease

Members (2):
- HSD11B2, PRKAR1A

Category: Apparent mineralocorticoid excess